Curated chemical-gene interactions, Comparative Toxicogenomics Database (part 3 of 4)
Organism: Homo sapiens

- [Coumestrol co-treated with the compound] results in increased expression of MGP mRNA (PMID 19167446)
- [Coumestrol co-treated with the compound] results in decreased expression of MIR21 mRNA (PMID 19167446)
- [Coumestrol co-treated with the compound] results in increased expression of MIS18BP1 mRNA (PMID 19167446)
- [Coumestrol co-treated with the compound] results in increased expression of MKI67 mRNA (PMID 19167446)
- [Coumestrol co-treated with the compound] results in decreased expression of MKNK2 mRNA (PMID 19167446)
- [Coumestrol co-treated with the compound] results in increased expression of MLH1 mRNA (PMID 19167446)
- [Coumestrol co-treated with the compound] results in decreased expression of MOAP1 mRNA (PMID 19167446)
- [Coumestrol co-treated with the compound] results in increased expression of MPHOSPH9 mRNA (PMID 19167446)
- [Coumestrol co-treated with the compound] results in increased expression of MRE11 mRNA (PMID 19167446)
- [Coumestrol co-treated with the compound] results in increased expression of MRM2 mRNA (PMID 19167446)
- [Coumestrol co-treated with the compound] results in increased expression of MRPL37 mRNA (PMID 19167446)
- [Coumestrol co-treated with the compound] results in increased expression of MRPS26 mRNA (PMID 19167446)
- [Coumestrol co-treated with the compound] results in increased expression of MRPS27 mRNA (PMID 19167446)
- [Coumestrol co-treated with the compound] results in increased expression of MSH6 mRNA (PMID 19167446)
- [Coumestrol co-treated with the compound] results in increased expression of MTCP1 mRNA (PMID 19167446)
- [Coumestrol co-treated with the compound] results in increased expression of MTFP1 mRNA (PMID 19167446)
- [Coumestrol co-treated with the compound] results in increased expression of MTHFD1 mRNA (PMID 19167446)
- [Coumestrol co-treated with the compound] results in increased expression of MTMR4 mRNA (PMID 19167446)
- [Coumestrol co-treated with the compound] results in decreased expression of MTUS1 mRNA (PMID 19167446)
- [Coumestrol co-treated with the compound] results in decreased expression of MVP mRNA (PMID 19167446)
- [Coumestrol co-treated with the compound] results in decreased expression of MXD4 mRNA (PMID 19167446)
- [Coumestrol co-treated with the compound] results in increased expression of MYB mRNA (PMID 19167446)
- [Coumestrol co-treated with the compound] results in increased expression of MYBL2 mRNA (PMID 19167446)
- [Coumestrol co-treated with the compound] results in increased expression of MYCBP mRNA (PMID 19167446)
- [Coumestrol co-treated with the compound] results in decreased expression of MYLIP mRNA (PMID 19167446)
- [Coumestrol co-treated with the compound] results in decreased expression of MYO1B mRNA (PMID 19167446)
- [Coumestrol co-treated with the compound] results in decreased expression of MYO5A mRNA (PMID 19167446)
- [Coumestrol co-treated with the compound] results in decreased expression of MYO5B mRNA (PMID 19167446)
- [Coumestrol co-treated with the compound] results in decreased expression of MYO6 mRNA (PMID 19167446)
- [Coumestrol co-treated with the compound] results in increased expression of MZT1 mRNA (PMID 19167446)
- [Coumestrol co-treated with the compound] results in decreased expression of N4BP1 mRNA (PMID 19167446)
- [Coumestrol co-treated with the compound] results in increased expression of NAA50 mRNA (PMID 19167446)
- [Coumestrol co-treated with the compound] results in decreased expression of NANOS1 mRNA (PMID 19167446)
- [Coumestrol co-treated with the compound] results in increased expression of NASP mRNA (PMID 19167446)
- [Coumestrol co-treated with the compound] results in decreased expression of NBEA mRNA (PMID 19167446)
- [Coumestrol co-treated with the compound] results in decreased expression of NBEAL1 mRNA (PMID 19167446)
- [Coumestrol co-treated with the compound] results in increased expression of NBPF1 mRNA (PMID 19167446)
- [Coumestrol co-treated with the compound] results in increased expression of NCAPG mRNA (PMID 19167446)
- [Coumestrol co-treated with the compound] results in increased expression of NCAPG2 mRNA (PMID 19167446)
- [Coumestrol co-treated with the compound] results in decreased expression of NCOA1 mRNA (PMID 19167446)
- [Coumestrol co-treated with the compound] results in decreased expression of NCOA7 mRNA (PMID 19167446)
- [Coumestrol co-treated with the compound] results in increased expression of NDC1 mRNA (PMID 19167446)
- [Coumestrol co-treated with the compound] results in increased expression of NDC80 mRNA (PMID 19167446)
- [Coumestrol co-treated with the compound] results in increased expression of NDE1 mRNA (PMID 19167446)
- [Coumestrol co-treated with the compound] results in decreased expression of NDFIP1 mRNA (PMID 19167446)
- [Coumestrol co-treated with the compound] results in decreased expression of NEAT1 mRNA (PMID 19167446)
- [Coumestrol co-treated with the compound] results in decreased expression of NEBL mRNA (PMID 19167446)
- [Coumestrol co-treated with the compound] results in decreased expression of NEDD4L mRNA (PMID 19167446)
- [Coumestrol co-treated with the compound] results in decreased expression of NEDD9 mRNA (PMID 19167446)
- [Coumestrol co-treated with the compound] results in increased expression of NEIL3 mRNA (PMID 19167446)
- [Coumestrol co-treated with the compound] results in increased expression of NEURL1B mRNA (PMID 19167446)
- [Coumestrol co-treated with the compound] results in increased expression of NFATC2IP mRNA (PMID 19167446)
- [Coumestrol co-treated with the compound] results in decreased expression of NFIL3 mRNA (PMID 19167446)
- [Coumestrol co-treated with the compound] results in increased expression of NHERF1 mRNA (PMID 19167446)
- [Coumestrol co-treated with the compound] results in decreased expression of NINL mRNA (PMID 19167446)
- [Coumestrol co-treated with the compound] results in decreased expression of NMT2 mRNA (PMID 19167446)
- [Coumestrol co-treated with the compound] results in increased expression of NMU mRNA (PMID 19167446)
- [Coumestrol co-treated with the compound] results in increased expression of NOM1 mRNA (PMID 19167446)
- [Coumestrol co-treated with the compound] results in decreased expression of NPAS3 mRNA (PMID 19167446)
- [Coumestrol co-treated with the compound] results in increased expression of NPEPPS mRNA (PMID 19167446)
- [Coumestrol co-treated with the compound] results in decreased expression of NPHP3 mRNA (PMID 19167446)
- [Coumestrol co-treated with the compound] results in decreased expression of NPNT mRNA (PMID 19167446)
- [Coumestrol co-treated with the compound] results in increased expression of NPY1R mRNA (PMID 19167446)
- [Coumestrol co-treated with the compound] results in decreased expression of NQO1 mRNA (PMID 19167446)
- [Coumestrol co-treated with the compound] results in increased expression of NQO2 mRNA (PMID 19167446)
- [Coumestrol co-treated with the compound] results in increased expression of NR2F6 mRNA (PMID 19167446)
- [Coumestrol co-treated with the compound] results in decreased expression of NR4A2 mRNA (PMID 19167446)
- [Coumestrol co-treated with the compound] results in decreased expression of NRCAM mRNA (PMID 19167446)
- [Coumestrol co-treated with the compound] results in increased expression of NRM mRNA (PMID 19167446)
- [Coumestrol co-treated with the compound] results in increased expression of NSD2 mRNA (PMID 19167446)
- [Coumestrol co-treated with the compound] results in decreased expression of NT5E mRNA (PMID 19167446)
- [Coumestrol co-treated with the compound] results in decreased expression of NTN4 mRNA (PMID 19167446)
- [Coumestrol co-treated with the compound] results in decreased expression of NUAK1 mRNA (PMID 19167446)
- [Coumestrol co-treated with the compound] results in increased expression of NUDT1 mRNA (PMID 19167446)
- [Coumestrol co-treated with the compound] results in increased expression of NUP107 mRNA (PMID 19167446)
- [Coumestrol co-treated with the compound] results in increased expression of NUP155 mRNA (PMID 19167446)
- [Coumestrol co-treated with the compound] results in increased expression of NUP210 mRNA (PMID 19167446)
- [Coumestrol co-treated with the compound] results in increased expression of NUP62CL mRNA (PMID 19167446)
- [Coumestrol co-treated with the compound] results in increased expression of NUSAP1 mRNA (PMID 19167446)
- [Coumestrol co-treated with the compound] results in increased expression of OAZ2 mRNA (PMID 19167446)
- [Coumestrol co-treated with the compound] results in increased expression of ODF2 mRNA (PMID 19167446)
- [Coumestrol co-treated with the compound] results in increased expression of OIP5 mRNA (PMID 19167446)
- [Coumestrol co-treated with the compound] results in increased expression of OLFM1 mRNA (PMID 19167446)
- [Coumestrol co-treated with the compound] results in decreased expression of OPTN mRNA (PMID 19167446)
- [Coumestrol co-treated with the compound] results in increased expression of ORC1 mRNA (PMID 19167446)
- [Coumestrol co-treated with the compound] results in increased expression of ORC6 mRNA (PMID 19167446)
- [Coumestrol co-treated with the compound] results in decreased expression of OSBPL2 mRNA (PMID 19167446)
- [Coumestrol co-treated with the compound] results in decreased expression of OSER1 mRNA (PMID 19167446)
- [Coumestrol co-treated with the compound] results in decreased expression of OTUD1 mRNA (PMID 19167446)
- [Coumestrol co-treated with the compound] results in increased expression of OXCT1 mRNA (PMID 19167446)
- [Coumestrol co-treated with the compound] results in decreased expression of OXTR mRNA (PMID 19167446)
- [Coumestrol co-treated with the compound] results in increased expression of P4HB mRNA (PMID 19167446)
- [Coumestrol co-treated with the compound] results in increased expression of PAICS mRNA (PMID 19167446)
- [Coumestrol co-treated with the compound] results in decreased expression of PAPSS2 mRNA (PMID 19167446)
- [Coumestrol co-treated with the compound] results in increased expression of PARP1 mRNA (PMID 19167446)
- [Coumestrol co-treated with the compound] results in increased expression of PARP2 mRNA (PMID 19167446)
- [Coumestrol co-treated with the compound] results in increased expression of PARPBP mRNA (PMID 19167446)
- [Coumestrol co-treated with the compound] results in decreased expression of PARVA mRNA (PMID 19167446)
- [Coumestrol co-treated with the compound] results in decreased expression of PAWR mRNA (PMID 19167446)
- [Coumestrol co-treated with the compound] results in increased expression of PBK mRNA (PMID 19167446)
- [Coumestrol co-treated with the compound] results in increased expression of PCK2 mRNA (PMID 19167446)
- [Coumestrol co-treated with the compound] results in increased expression of PCLAF mRNA (PMID 19167446)
- [Coumestrol co-treated with the compound] results in decreased expression of PCMTD1 mRNA (PMID 19167446)
- [Coumestrol co-treated with the compound] results in increased expression of PCNA mRNA (PMID 19167446)
- [Coumestrol co-treated with the compound] results in increased expression of PCNT mRNA (PMID 19167446)
- [Coumestrol co-treated with the compound] results in decreased expression of PCSK6 mRNA (PMID 19167446)
- [Coumestrol co-treated with the compound] results in decreased expression of PDCD6IP mRNA (PMID 19167446)
- [Coumestrol co-treated with the compound] results in increased expression of PDIA3 mRNA (PMID 19167446)
- [Coumestrol co-treated with the compound] results in increased expression of PDIA6 mRNA (PMID 19167446)
- [Coumestrol co-treated with the compound] results in decreased expression of PDLIM1 mRNA (PMID 19167446)
- [Coumestrol co-treated with the compound] results in increased expression of PDZK1 mRNA (PMID 19167446)
- [Coumestrol co-treated with the compound] results in increased expression of PFKL mRNA (PMID 19167446)
- [Coumestrol co-treated with the compound] results in decreased expression of PGGT1B mRNA (PMID 19167446)
- [Coumestrol co-treated with the compound] results in decreased expression of PGM2L1 mRNA (PMID 19167446)
- [Coumestrol co-treated with the compound] results in decreased expression of PGM3 mRNA (PMID 19167446)
- [Coumestrol co-treated with the compound] results in increased expression of PGRMC1 mRNA (PMID 19167446)
- [Coumestrol co-treated with the compound] results in decreased expression of PGRMC2 mRNA (PMID 19167446)
- [Coumestrol co-treated with the compound] results in decreased expression of PHACTR2 mRNA (PMID 19167446)
- [Coumestrol co-treated with the compound] results in increased expression of PHF19 mRNA (PMID 19167446)
- [Coumestrol co-treated with the compound] results in decreased expression of PHF20L1 mRNA (PMID 19167446)
- [Coumestrol co-treated with the compound] results in decreased expression of PHLDA2 mRNA (PMID 19167446)
- [Coumestrol co-treated with the compound] results in decreased expression of PHLDB2 mRNA (PMID 19167446)
- [Coumestrol co-treated with the compound] results in decreased expression of PIK3C3 mRNA (PMID 19167446)
- [Coumestrol co-treated with the compound] results in increased expression of PIMREG mRNA (PMID 19167446)
- [Coumestrol co-treated with the compound] results in increased expression of PKIB mRNA (PMID 19167446)
- [Coumestrol co-treated with the compound] results in increased expression of PKM mRNA (PMID 19167446)
- [Coumestrol co-treated with the compound] results in increased expression of PKMYT1 mRNA (PMID 19167446)
- [Coumestrol co-treated with the compound] results in increased expression of PLCXD1 mRNA (PMID 19167446)
- [Coumestrol co-treated with the compound] results in decreased expression of PLEKHA5 mRNA (PMID 19167446)
- [Coumestrol co-treated with the compound] results in decreased expression of PLEKHB2 mRNA (PMID 19167446)
- [Coumestrol co-treated with the compound] results in increased expression of PLK1 mRNA (PMID 19167446)
- [Coumestrol co-treated with the compound] results in increased expression of PLK4 mRNA (PMID 19167446)
- [Coumestrol co-treated with the compound] results in increased expression of PLOD2 mRNA (PMID 19167446)
- [Coumestrol co-treated with the compound] results in decreased expression of PMEPA1 mRNA (PMID 19167446)
- [Coumestrol co-treated with the compound] results in decreased expression of PMPCB mRNA (PMID 19167446)
- [Coumestrol co-treated with the compound] results in increased expression of PNP mRNA (PMID 19167446)
- [Coumestrol co-treated with the compound] results in increased expression of POLA1 mRNA (PMID 19167446)
- [Coumestrol co-treated with the compound] results in increased expression of POLA2 mRNA (PMID 19167446)
- [Coumestrol co-treated with the compound] results in increased expression of POLD1 mRNA (PMID 19167446)
- [Coumestrol co-treated with the compound] results in increased expression of POLD2 mRNA (PMID 19167446)
- [Coumestrol co-treated with the compound] results in increased expression of POLD3 mRNA (PMID 19167446)
- [Coumestrol co-treated with the compound] results in increased expression of POLE mRNA (PMID 19167446)
- [Coumestrol co-treated with the compound] results in increased expression of POLE2 mRNA (PMID 19167446)
- [Coumestrol co-treated with the compound] results in increased expression of POLE3 mRNA (PMID 19167446)
- [Coumestrol co-treated with the compound] results in increased expression of PPAT mRNA (PMID 19167446)
- [Coumestrol co-treated with the compound] results in increased expression of PPIF mRNA (PMID 19167446)
- [Coumestrol co-treated with the compound] results in decreased expression of PPL mRNA (PMID 19167446)
- [Coumestrol co-treated with the compound] results in increased expression of PPP1R10 mRNA (PMID 19167446)
- [Coumestrol co-treated with the compound] results in decreased expression of PPP2R2A mRNA (PMID 19167446)
- [Coumestrol co-treated with the compound] results in decreased expression of PPP2R3A mRNA (PMID 19167446)
- [Coumestrol co-treated with the compound] results in decreased expression of PPP3CC mRNA (PMID 19167446)
- [Coumestrol co-treated with the compound] results in increased expression of PRDX4 mRNA (PMID 19167446)
- [Coumestrol co-treated with the compound] results in increased expression of PREX1 mRNA (PMID 19167446)
- [Coumestrol co-treated with the compound] results in increased expression of PRIM1 mRNA (PMID 19167446)
- [Coumestrol co-treated with the compound] results in increased expression of PRIM2 mRNA (PMID 19167446)
- [Coumestrol co-treated with the compound] results in increased expression of PRKDC mRNA (PMID 19167446)
- [Coumestrol co-treated with the compound] results in increased expression of PRPF4 mRNA (PMID 19167446)
- [Coumestrol co-treated with the compound] results in increased expression of PRR14 mRNA (PMID 19167446)
- [Coumestrol co-treated with the compound] results in increased expression of PRRC2A mRNA (PMID 19167446)
- [Coumestrol co-treated with the compound] results in decreased expression of PRRC2C mRNA (PMID 19167446)
- [Coumestrol co-treated with the compound] results in decreased expression of PRRT3 mRNA (PMID 19167446)
- [Coumestrol co-treated with the compound] results in decreased expression of PRSS23 mRNA (PMID 19167446)
- [Coumestrol co-treated with the compound] results in increased expression of PSIP1 mRNA (PMID 19167446)
- [Coumestrol co-treated with the compound] results in increased expression of PSMC3 mRNA (PMID 19167446)
- [Coumestrol co-treated with the compound] results in increased expression of PSRC1 mRNA (PMID 19167446)
- [Coumestrol co-treated with the compound] results in increased expression of PTBP1 mRNA (PMID 19167446)
- [Coumestrol co-treated with the compound] results in increased expression of PTGES mRNA (PMID 19167446)
- [Coumestrol co-treated with the compound] results in increased expression of PTP4A1 mRNA (PMID 19167446)
- [Coumestrol co-treated with the compound] results in decreased expression of PTPN12 mRNA (PMID 19167446)
- [Coumestrol co-treated with the compound] results in decreased expression of PTPN21 mRNA (PMID 19167446)
- [Coumestrol co-treated with the compound] results in increased expression of PTTG1 mRNA (PMID 19167446)
- [Coumestrol co-treated with the compound] results in decreased expression of PUS3 mRNA (PMID 19167446)
- [Coumestrol co-treated with the compound] results in decreased expression of PYROXD1 mRNA (PMID 19167446)
- [Coumestrol co-treated with the compound] results in increased expression of QSER1 mRNA (PMID 19167446)
- [Coumestrol co-treated with the compound] results in decreased expression of RAB2 mRNA (PMID 19167446)
- [Coumestrol co-treated with the compound] results in increased expression of RAB31 mRNA (PMID 19167446)
- [Coumestrol co-treated with the compound] results in decreased expression of RAB32 mRNA (PMID 19167446)
- [Coumestrol co-treated with the compound] results in decreased expression of RAB40B mRNA (PMID 19167446)
- [Coumestrol co-treated with the compound] results in increased expression of RAB8A mRNA (PMID 19167446)
- [Coumestrol co-treated with the compound] results in increased expression of RACGAP1 mRNA (PMID 19167446)
- [Coumestrol co-treated with the compound] results in increased expression of RAD21 mRNA (PMID 19167446)
- [Coumestrol co-treated with the compound] results in increased expression of RAD51 mRNA (PMID 19167446)
- [Coumestrol co-treated with the compound] results in increased expression of RAD51AP1 mRNA (PMID 19167446)
- [Coumestrol co-treated with the compound] results in increased expression of RAD51C mRNA (PMID 19167446)
- [Coumestrol co-treated with the compound] results in increased expression of RAD54B mRNA (PMID 19167446)
- [Coumestrol co-treated with the compound] results in increased expression of RAD54L mRNA (PMID 19167446)
- [Coumestrol co-treated with the compound] results in increased expression of RANBP1 mRNA (PMID 19167446)
- [Coumestrol co-treated with the compound] results in increased expression of RANGAP1 mRNA (PMID 19167446)
- [Coumestrol co-treated with the compound] results in decreased expression of RAPGEF2 mRNA (PMID 19167446)
- [Coumestrol co-treated with the compound] results in increased expression of RAPGEFL1 mRNA (PMID 19167446)
- [Coumestrol co-treated with the compound] results in decreased expression of RASD1 mRNA (PMID 19167446)
- [Coumestrol co-treated with the compound] results in decreased expression of RASEF mRNA (PMID 19167446)
- [Coumestrol co-treated with the compound] results in decreased expression of RASL11B mRNA (PMID 19167446)
- [Coumestrol co-treated with the compound] results in decreased expression of RASSF3 mRNA (PMID 19167446)
- [Coumestrol co-treated with the compound] results in increased expression of RAVER1 mRNA (PMID 19167446)
- [Coumestrol co-treated with the compound] results in decreased expression of RB1CC1 mRNA (PMID 19167446)
- [Coumestrol co-treated with the compound] results in increased expression of RBBP4 mRNA (PMID 19167446)
- [Coumestrol co-treated with the compound] results in increased expression of RBBP8 mRNA (PMID 19167446)
- [Coumestrol co-treated with the compound] results in increased expression of RBBP9 mRNA (PMID 19167446)
- [Coumestrol co-treated with the compound] results in decreased expression of RBFOX2 mRNA (PMID 19167446)
- [Coumestrol co-treated with the compound] results in increased expression of RBM10 mRNA (PMID 19167446)
- [Coumestrol co-treated with the compound] results in increased expression of RBM15 mRNA (PMID 19167446)
- [Coumestrol co-treated with the compound] results in decreased expression of RBMS1 mRNA (PMID 19167446)
- [Coumestrol co-treated with the compound] results in decreased expression of RCAN1 mRNA (PMID 19167446)
- [Coumestrol co-treated with the compound] results in increased expression of RCCD1 mRNA (PMID 19167446)
- [Coumestrol co-treated with the compound] results in decreased expression of RCOR3 mRNA (PMID 19167446)
- [Coumestrol co-treated with the compound] results in increased expression of RDM1 mRNA (PMID 19167446)
- [Coumestrol co-treated with the compound] results in increased expression of RECQL4 mRNA (PMID 19167446)
- [Coumestrol co-treated with the compound] results in increased expression of REEP3 mRNA (PMID 19167446)
- [Coumestrol co-treated with the compound] results in decreased expression of REEP5 mRNA (PMID 19167446)
- [Coumestrol co-treated with the compound] results in increased expression of RERG mRNA (PMID 19167446)
- [Coumestrol co-treated with the compound] results in increased expression of RET mRNA (PMID 19167446)
- [Coumestrol co-treated with the compound] results in increased expression of RFC2 mRNA (PMID 19167446)
- [Coumestrol co-treated with the compound] results in increased expression of RFC3 mRNA (PMID 19167446)
- [Coumestrol co-treated with the compound] results in increased expression of RFC4 mRNA (PMID 19167446)
- [Coumestrol co-treated with the compound] results in increased expression of RFC5 mRNA (PMID 19167446)
- [Coumestrol co-treated with the compound] results in decreased expression of RFTN1 mRNA (PMID 19167446)
- [Coumestrol co-treated with the compound] results in decreased expression of RGS2 mRNA (PMID 19167446)
- [Coumestrol co-treated with the compound] results in decreased expression of RHBDF1 mRNA (PMID 19167446)
- [Coumestrol co-treated with the compound] results in increased expression of RHNO1 mRNA (PMID 19167446)
- [Coumestrol co-treated with the compound] results in decreased expression of RHOQ mRNA (PMID 19167446)
- [Coumestrol co-treated with the compound] results in decreased expression of RHOT1 mRNA (PMID 19167446)
- [Coumestrol co-treated with the compound] results in decreased expression of RMDN2 mRNA (PMID 19167446)
- [Coumestrol co-treated with the compound] results in increased expression of RMI1 mRNA (PMID 19167446)
- [Coumestrol co-treated with the compound] results in increased expression of RMI2 mRNA (PMID 19167446)
- [Coumestrol co-treated with the compound] results in increased expression of RNASEH2A mRNA (PMID 19167446)
- [Coumestrol co-treated with the compound] results in increased expression of RNF187 mRNA (PMID 19167446)
- [Coumestrol co-treated with the compound] results in decreased expression of RNF19A mRNA (PMID 19167446)
- [Coumestrol co-treated with the compound] results in increased expression of RNF26 mRNA (PMID 19167446)
- [Coumestrol co-treated with the compound] results in decreased expression of ROCK2 mRNA (PMID 19167446)
- [Coumestrol co-treated with the compound] results in increased expression of RPA1 mRNA (PMID 19167446)
- [Coumestrol co-treated with the compound] results in increased expression of RPA3 mRNA (PMID 19167446)
- [Coumestrol co-treated with the compound] results in increased expression of RPL39L mRNA (PMID 19167446)
- [Coumestrol co-treated with the compound] results in decreased expression of RRAGC mRNA (PMID 19167446)
- [Coumestrol co-treated with the compound] results in increased expression of RRM1 mRNA (PMID 19167446)
- [Coumestrol co-treated with the compound] results in increased expression of RRM2 mRNA (PMID 19167446)
- [Coumestrol co-treated with the compound] results in increased expression of RSRC1 mRNA (PMID 19167446)
- [Coumestrol co-treated with the compound] results in decreased expression of RSU1 mRNA (PMID 19167446)
- [Coumestrol co-treated with the compound] results in decreased expression of RUNDC3B mRNA (PMID 19167446)
- [Coumestrol co-treated with the compound] results in decreased expression of S100A10 mRNA (PMID 19167446)
- [Coumestrol co-treated with the compound] results in decreased expression of S1PR3 mRNA (PMID 19167446)
- [Coumestrol co-treated with the compound] results in increased expression of SAE1 mRNA (PMID 19167446)
- [Coumestrol co-treated with the compound] results in decreased expression of SALL4 mRNA (PMID 19167446)
- [Coumestrol co-treated with the compound] results in decreased expression of SASH1 mRNA (PMID 19167446)
- [Coumestrol co-treated with the compound] results in decreased expression of SAT1 mRNA (PMID 19167446)
- [Coumestrol co-treated with the compound] results in increased expression of SCARB1 mRNA (PMID 19167446)
- [Coumestrol co-treated with the compound] results in decreased expression of SCARB2 mRNA (PMID 19167446)

Compound: 2,3-bis(3'-hydroxybenzyl)butyrolactone (MeSH C029497)
